7-((9-fluorenylmethoxycarbonyl)cyclohexylalanyllysyl)amino-4-methylcoumarin
Mus musculus, Comparative Toxicogenomics Database, MeSH C456547

7-((9-fluorenylmethoxycarbonyl)cyclohexylalanyllysyl)amino-4-methylcoumarin results in decreased expression of mRNA:
- Eef1a1, Tuba1a (PMID 27015953)

Effects on cell and tissue processes:
- 7-((9-fluorenylmethoxycarbonyl)cyclohexylalanyllysyl)amino-4-methylcoumarin results in increased positive regulation of cell death, in Embryonic Stem Cells, Cells, Cultured (PMID 27015953)
